Steroid Biosynthesis
Source: PathBank, through Pathway Commons. Organism: Homo sapiens.
The pairs below are inferred automatically from reactions and complexes. Any citations are for those, not for the pair itself.

Relations between its molecules:
- ACAT1 catalyses a step that precedes the step catalysed by ACAT2 [PMID 5725512, 15733928, 17371050]; HMGCS2 [PMID 676035, 3709573, 5725512, 7893153, 11479731, 17371050].
- ACAT2 catalyses a step that precedes the step catalysed by ACAT1 [PMID 5725512, 15733928, 17371050]; HMGCS2 [PMID 1358203, 7893153, 15733928].
- CYP51A1 catalyses a step that precedes the step catalysed by TM7SF2 [PMID 2007571, 3771545, 8619637, 11969204, 12618959, 16784888 and 1 more].
- DHCR24 catalyses a step that precedes the step catalysed by CYP51A1, MSMO1; EBP [PMID 10391218, 10391219, 11519011, 14404284, 17984220, 19520779 and 2 more]; SC5D [PMID 3037232, 10344195, 10786622, 11519011, 12189593, 17984220 and 2 more].
- EBP catalyses a step that precedes the step catalysed by DHCR24 [PMID 3037232, 9894009, 10391219, 11519011, 12133002, 17984220 and 2 more]; SC5D [PMID 2422166, 3997841, 9291139, 9894009, 10344195, 10391218 and 8 more].
- FDFT1 catalyses a step that precedes the step catalysed by SQLE [PMID 7864626, 10666321, 10896663].
- FDPS catalyses a step that precedes the step catalysed by GGPS1 [PMID 7295734, 9741684, 10026212, 16684881, 16698791, 33246356].
- GGPS1 catalyses a step that precedes the step catalysed by FDPS [PMID 7295734, 9741684, 10026212, 16684881, 16698791, 33246356].
- HMGCS2 catalyses a step that precedes the step catalysed by ACAT1 [PMID 676035, 3709573, 5725512, 7893153, 11479731, 17371050]; ACAT2 [PMID 1358203, 7893153, 15733928].
- LSS catalyses a step that precedes the step catalysed by CYP51A1 [PMID 2007571, 3771545, 5918048, 8593458, 8619637, 11969204 and 2 more]; DHCR24 [PMID 1577721, 3356951, 3746668, 5918048, 8593458, 14404284 and 3 more].
- MSMO1 catalyses a step that precedes the step catalysed by NSDHL [PMID 240818, 4401584, 7228857, 8663358, 10710235, 12829805 and 1 more].
- MVD catalyses a step that precedes the step catalysed by FDPS [PMID 7295734, 8188698, 8626466, 9741684, 10026212, 16684881 and 2 more]; GGPS1 [PMID 6833883, 8626466, 9741684, 10026212, 16684881, 16698791 and 6 more].
- NSDHL catalyses a step that precedes the step catalysed by HSD17B7 [PMID 4401584, 10710235, 11969204, 12829805, 14506130].
- SC5D catalyses a step that precedes the step catalysed by DHCR24, EBP.
- SQLE catalyses a step that precedes the step catalysed by LSS [PMID 5918048, 8593458, 10666321, 14766201].
- TM7SF2 catalyses a step that precedes the step catalysed by DHCR24; MSMO1 [PMID 16784888].
- 4a-Carboxy-4b-methyl-5a-cholesta-8,24-dien-3b-ol is consumed under control of NSDHL.
- Coenzyme A is consumed under control of ACAT1, ACAT2.
- Each of acetoacetyl-CoA, acetyl-CoA is consumed under control of ACAT1, ACAT2, HMGCS2.
- water is consumed under control of HMGCS2.
- squalene is consumed under control of SQLE [PMID 10666321].
- (S)-2,3-epoxysqualene is consumed under control of LSS [PMID 5918048, 8593458, 14766201, 17925399, 17925400, 18830876 and 1 more].
- (3S)-3-hydroxy-3-methylglutaryl-CoA is consumed under control of HMGCR [PMID 2991281, 6833883, 17015489, 18216769].
- hexadecanoic acid is consumed under control of LIPA, SOAT1.
- (R)-5-diphosphomevalonic acid is consumed under control of MVD [PMID 6833883, 8188698, 8626466, 17015489, 18216769].
- prenyl diphosphate is consumed under control of FDPS, GGPS1 [PMID 9741684, 10026212, 16684881, 33246356]; IDI1.
- cholesterol is consumed under control of DHCR24, LIPA; SOAT1 [PMID 8049197, 8407899, 9020103, 9756920, 9857049, 10438503 and 4 more].
- 5alpha-cholesta-7,24-dien-3beta-ol is consumed under control of DHCR24 [PMID 3037232, 11519011, 17984220, 19520779, 19520780].
- lanosterol is consumed under control of CYP51A1 [PMID 2007571, 3771545, 8619637, 11969204, 18694951, 20149798]; DHCR24 [PMID 1577721, 3356951, 3746668, 14404284, 23050906, 24095826].
- isopentenyl diphosphate is consumed under control of FDPS, GGPS1, IDI1.
- 5alpha-cholest-7-en-3beta-ol is consumed under control of DHCR24; EBP [PMID 11111101]; SC5D [PMID 10344195, 10786622, 12189593, 12812989, 14404284, 26114596].
- geranyl diphosphate is consumed under control of FDPS, GGPS1 [PMID 9741684, 10026212, 16684881].
- 2-trans,6-trans-farnesyl diphosphate is consumed under control of FDFT1.
- (R)-5-phosphomevalonic acid is consumed under control of PMVK.
- desmosterol is consumed under control of DHCR24 [PMID 6833883, 11519011, 17015489, 17984220, 18216769, 19520779 and 2 more].
- cholesta-5,7-dien-3beta-ol is consumed under control of DHCR24, EBP, SC5D.
- 4,4-dimethyl-5alpha-cholesta-8,14,24-trien-3beta-ol is consumed under control of TM7SF2 [PMID 12618959, 16784888].
- zymosterol is consumed under control of DHCR24 [PMID 11519011, 14404284, 17984220, 19520779, 19520780, 26114596]; EBP [PMID 2422166, 9894009, 10391218, 10391219, 12133002].
- 14-demethyllanosterol is consumed under control of DHCR24, MSMO1.
- mevalonic acid is consumed under control of MVK [PMID 9392419].
- Each of 7-dehydrodesmosterol, 24,25-dihydrolanosterol is consumed under control of DHCR24.
- 3-Keto-4-methylzymosterol is consumed under control of HSD17B7.
- 4a-Carboxy-4b-methyl-5a-cholesta-8,24-dien-3b-ol is used to produce 3-Keto-4-methylzymosterol.
- Coenzyme A is used to produce acetyl-CoA.
- acetoacetyl-CoA is used to produce (3S)-3-hydroxy-3-methylglutaryl-CoA, Coenzyme A, acetyl-CoA.
- acetyl-CoA is used to produce (3S)-3-hydroxy-3-methylglutaryl-CoA, Coenzyme A, acetoacetyl-CoA.
- water is used to produce (3S)-3-hydroxy-3-methylglutaryl-CoA, Coenzyme A.
- squalene is used to produce (S)-2,3-epoxysqualene [PMID 1964954, 10666321].
- (S)-2,3-epoxysqualene is used to produce lanosterol [PMID 5918048, 8593458, 14766201, 17925399, 17925400, 18830876 and 1 more].
- (3S)-3-hydroxy-3-methylglutaryl-CoA is used to produce Coenzyme A, mevalonic acid.
- hexadecanoic acid is used to produce cholesteryl ester, water.
- (R)-5-diphosphomevalonic acid is used to produce isopentenyl diphosphate.
- prenyl diphosphate is used to produce isopentenyl diphosphate; geranyl diphosphate [PMID 9741684, 10026212, 16684881, 33246356].
- cholesterol is used to produce water; cholesteryl ester [PMID 4335615, 4340992, 8049197, 8407899, 9756920, 9829992 and 7 more]; desmosterol [PMID 11111101].
- 5alpha-cholesta-7,24-dien-3beta-ol is used to produce 5alpha-cholest-7-en-3beta-ol [PMID 7946524, 17984220, 19520779, 19520780]; 7-dehydrodesmosterol [PMID 3997841, 10344195, 12189593, 12812989].
- lanosterol is used to produce 4,4-dimethyl-5alpha-cholesta-8,14,24-trien-3beta-ol [PMID 2007571, 3771545, 7946524, 8619637, 10405341, 11111101 and 2 more]; 24,25-dihydrolanosterol [PMID 14404284, 23050906, 24095826]; formic acid.
- isopentenyl diphosphate is used to produce 2-trans,6-trans-farnesyl diphosphate, geranyl diphosphate, prenyl diphosphate.
- 5alpha-cholest-7-en-3beta-ol is used to produce 5alpha-cholesta-7,24-dien-3beta-ol [PMID 7946524]; 5alpha-cholest-8-en-3beta-ol [PMID 4475632, 5810070, 11111101, 12133002]; cholesta-5,7-dien-3beta-ol [PMID 10344195, 12189593, 12812989, 14404284, 26114596].
- geranyl diphosphate is used to produce 2-trans,6-trans-farnesyl diphosphate.
- 2-trans,6-trans-farnesyl diphosphate is used to produce squalene.
- (R)-5-phosphomevalonic acid is used to produce (R)-5-diphosphomevalonic acid.
- desmosterol is used to produce cholesterol [PMID 6833883, 11111101, 11519011, 17015489, 17984220, 18216769 and 2 more].
- cholesta-5,7-dien-3beta-ol is used to produce 5alpha-cholest-7-en-3beta-ol, 7-dehydrodesmosterol, 8-Dehydrocholesterol, calciol; cholesterol [PMID 9465114, 14404284, 15670717, 26114596].
- 4,4-dimethyl-5alpha-cholesta-8,14,24-trien-3beta-ol is used to produce 14-demethyllanosterol [PMID 7946524, 9878250, 11969204, 12618959, 16784888].
- zymosterol is used to produce 5alpha-cholesta-7,24-dien-3beta-ol [PMID 2422166, 10391218, 10391219]; 5alpha-cholest-8-en-3beta-ol [PMID 9291139, 9638657, 11519011, 12162789, 14404284, 17984220 and 3 more].
- 14-demethyllanosterol is used to produce 4a-Carboxy-4b-methyl-5a-cholesta-8,24-dien-3b-ol [PMID 6299366, 7430141, 14653780]; 4,4-Dimethyl-5a-cholesta-8-en-3b-ol.
- 4alpha-methylzymosterol is used to produce zymosterol [PMID 11108725].
- mevalonic acid is used to produce (R)-5-phosphomevalonic acid.
- 7-dehydrodesmosterol is used to produce desmosterol [PMID 9465114, 10329655, 11111101]; cholesta-5,7-dien-3beta-ol.
- 24,25-dihydrolanosterol is used to produce lanosterol.
- 3-Keto-4-methylzymosterol is used to produce 4alpha-methylzymosterol.
- Each of ACAT1, ACAT2 controls production of Coenzyme A, acetoacetyl-CoA, acetyl-CoA.
- CYP51A1 controls production of 4,4-dimethyl-5alpha-cholesta-8,14,24-trien-3beta-ol [PMID 2007571, 3771545, 8619637, 11969204, 20149798]; formic acid.
- DHCR24 controls production of 4,4-Dimethyl-5a-cholesta-8-en-3b-ol, 5alpha-cholesta-7,24-dien-3beta-ol, 7-dehydrodesmosterol, cholesta-5,7-dien-3beta-ol, desmosterol, lanosterol; cholesterol [PMID 6833883, 11519011, 17015489, 17984220, 18216769, 19520779 and 2 more]; 5alpha-cholest-8-en-3beta-ol [PMID 11519011, 14404284, 17984220, 19520779, 19520780, 26114596]; 5alpha-cholest-7-en-3beta-ol [PMID 3037232, 11519011, 17984220, 19520779, 19520780]; 24,25-dihydrolanosterol [PMID 1577721, 3356951, 3746668, 14404284, 23050906, 24095826].
- EBP controls production of cholesterol; 5alpha-cholesta-7,24-dien-3beta-ol [PMID 2422166, 9894009, 10391218, 10391219, 12133002]; 5alpha-cholest-8-en-3beta-ol [PMID 11111101].
- FDFT1 controls production of squalene [PMID 1318747, 7864626, 10896663].
- Each of FDPS, GGPS1 controls production of geranyl diphosphate [PMID 9741684, 10026212, 16684881, 33246356]; 2-trans,6-trans-farnesyl diphosphate.
- HMGCR controls production of Coenzyme A, mevalonic acid.
- HMGCS2 controls production of Coenzyme A; (3S)-3-hydroxy-3-methylglutaryl-CoA [PMID 1358203, 7893153, 11479731].
- HSD17B7 controls production of 4alpha-methylzymosterol [PMID 12829805].
- IDI1 controls production of prenyl diphosphate [PMID 8806705]; isopentenyl diphosphate.
- LIPA controls production of cholesteryl ester, water.
- LSS controls production of lanosterol [PMID 5918048, 8593458, 14766201, 17925399, 17925400, 18830876 and 1 more].
- MSMO1 controls production of 4a-Carboxy-4b-methyl-5a-cholesta-8,24-dien-3b-ol.
- MVD controls production of isopentenyl diphosphate.
- MVK controls production of (R)-5-phosphomevalonic acid.
- NSDHL controls production of 3-Keto-4-methylzymosterol.
- PMVK controls production of (R)-5-diphosphomevalonic acid [PMID 6833883, 11111079, 14729858, 16519518, 17015489, 18216769].
- SC5D controls production of 5alpha-cholest-7-en-3beta-ol; cholesta-5,7-dien-3beta-ol [PMID 10344195, 10786622, 12189593, 12812989, 14404284, 26114596].
- SOAT1 controls production of water; cholesteryl ester [PMID 8049197, 8407899, 9756920, 10438503, 11584272, 15850387 and 2 more].
- SQLE controls production of (S)-2,3-epoxysqualene [PMID 10666321].
- TM7SF2 controls production of 14-demethyllanosterol [PMID 12618959, 16784888].
- Coenzyme A reacts with acetoacetyl-CoA.
- acetoacetyl-CoA reacts with acetyl-CoA, water.
- acetyl-CoA reacts with water.
- hexadecanoic acid reacts with cholesterol.
- prenyl diphosphate reacts with isopentenyl diphosphate.
- isopentenyl diphosphate reacts with geranyl diphosphate.

Genes (23): ACAT1, ACAT2, CYP51A1, DHCR24, EBP, FDFT1, FDPS, GGPS1, HMGCR, HMGCS2, HSD17B7, IDI1, LIPA, LSS, MSMO1, MVD, MVK, NSDHL, PMVK, SC5D, SOAT1, SQLE, TM7SF2
Small molecules (35): (3S)-3-hydroxy-3-methylglutaryl-CoA; (R)-5-diphosphomevalonic acid; (R)-5-phosphomevalonic acid; (S)-2,3-epoxysqualene; 14-demethyllanosterol; 2-trans,6-trans-farnesyl diphosphate; 24,25-dihydrolanosterol; 3-Keto-4-methylzymosterol; 4,4-Dimethyl-5a-cholesta-8-en-3b-ol; 4,4-dimethyl-5alpha-cholesta-8,14,24-trien-3beta-ol; 4a-Carboxy-4b-methyl-5a-cholesta-8,24-dien-3b-ol; 4alpha-methylzymosterol; 5alpha-cholest-7-en-3beta-ol; 5alpha-cholest-8-en-3beta-ol; 5alpha-cholesta-7,24-dien-3beta-ol; 7-dehydrodesmosterol; 8-Dehydrocholesterol; Coenzyme A; acetoacetyl-CoA; acetyl-CoA; calciol; cholesta-5,7-dien-3beta-ol; cholesterol; cholesteryl ester; desmosterol; formic acid; geranyl diphosphate; hexadecanoic acid; isopentenyl diphosphate; lanosterol; mevalonic acid; prenyl diphosphate; squalene; water; zymosterol